Gab2: innate immunity interactions
Curated in InnateDB. Organism: Mus musculus.

Complex of 3 interactors (physical association). coimmunoprecipitation, pro-B cell, peripheral blood, PMID 11027663; anti bait coimmunoprecipitation, mast cell, bone marrow, PMID 12089510; affinity chromatography technology, PMID 20697350
Complex of 3 interactors (physical association). far western blotting, pro-B cell, peripheral blood, PMID 11812650
Gab2 interacts with Grb2 (physical association). coimmunoprecipitation, pro-B cell, peripheral blood, PMID 11027663; affinity chromatography technology, PMID 20697350
Gab2 interacts with Lyn (physical association). anti bait coimmunoprecipitation, PMID 19171907; anti bait coimmunoprecipitation, pro-B cell, peripheral blood, PMID 21636860
PTPN11 physically interacts with Gab2 (physical interaction). far western blotting, pro-B cell, peripheral blood, PMID 11812650
PTPN6 physically interacts with Gab2 (physical interaction). far western blotting, pro-B cell, peripheral blood, PMID 11812650
Ptpn11 physically interacts with Gab2 (physical interaction). coimmunoprecipitation, pro-B cell, peripheral blood, PMID 11812650; unspecified method, PMID 11895767
Ptpn6 physically interacts with Gab2 (physical interaction). coimmunoprecipitation, pro-B cell, peripheral blood, PMID 11812650
Syk physically interacts with Gab2 (physical interaction). coimmunoprecipitation, mast cell, bone marrow, PMID 16456001; unspecified method, PMID 11895767